Pathway figure: Identification of myeloproliferative neoplasm drug agents via predictive simulation modeling: assessing responsiveness with micro-environment derived cytokines
Paper: Identification of myeloproliferative neoplasm drug agents via predictive simulation modeling: assessing responsiveness with micro-environment derived cytokines. Susumu S. Kobayashi, et al. Oncotarget. 2016 Jun 14;7(24):35989-36001. PMC5094977, Figure 7
Candidate Homo sapiens genes, from OCR of the figure and alias matching: TNF, IL6, IFNG, SHC1, RB1, BCL2, PTEN, BAX, XIAP, CASP3, CASP7, BCL2L1

Caption: A network schematic depicting the key pathways and aberrations present in HEL cell line that has JAK2-V617F as a key driver mutation along with a mutation of P53, deletion of RB1 and CDKN2A and amplification of E2F1. A constitutively activated JAK2 mutant activates various downstream pathway loops leading to activation of ERK, AKT and key transcription factors including STAT3, STAT5, NFkB, AP1 and others. This along with the other aberrations converge at a highly proliferative phenotype and increased cell viability. The cytokine modulated pathways are depicted in terms of how they interact with the JAK2 driven disease network. IFNγ and IL6 converge via JAK2 wild type signaling and therefore are not showing a significant impact in changing the outcome of G6 efficacy since JAK2 is mutated and constitutively activated. TNFα on the other hand activates NFkB, but also activates the pro-apoptotic pathway loop, thereby enhancing the efficacy of the JAK2 inhibitor and the combination. The inhibitors G6 and ABT737 are also shown inhibiting their respective targets and the schematic highlights the rationale for the use of these two drugs in combination in a JAK2-V617F driven MPN disease network.
